Data on one enzyme class from the literature (BRENDA) (part 3 of 4)

Stone, M.J.; Chuang, S.; Hou, X.; Shoham, M.; Zhu, J.Z. Tyrosine sulfation: an increasingly recognised post-translational modification of secreted proteins (2009), N. Biotechnol., 25, 299-317.
Organisms: Bos taurus, Drosophila melanogaster, Homo sapiens, Mus musculus, Rattus norvegicus
Source tissue: adipose tissue [Homo sapiens]; adrenal medulla [Bos taurus]; bladder [Homo sapiens]; blood TPST-2 shows higher expression as TPST-1 [Homo sapiens]; bone marrow [Homo sapiens]; brain [Homo sapiens]; heart [Homo sapiens]; intestine [Homo sapiens]; kidney [Homo sapiens]; leukocyte [Homo sapiens]; liver [Homo sapiens, Rattus norvegicus, Bos taurus]; lung [Homo sapiens]; mammary gland [Homo sapiens]; wide distributed tissue expression pattern of isozymes TPST-1 and TPST-2, in several tissues, TPST-2 shows higher expression as TPST-1, expression pattern, overview [Homo sapiens]; pancreas [Homo sapiens]; pituitary gland [Homo sapiens]; prostate gland [Homo sapiens]; salivary gland [Bos taurus]; spleen [Homo sapiens]; testis TPST-1 is expressed at substantially higher levels than TPST-2 [Homo sapiens]; thymus [Homo sapiens]; thyroid gland TPST-2 shows higher expression as TPST-1 [Homo sapiens]; trachea TPST-2 shows higher expression as TPST-1 [Homo sapiens]; vascular tissue [Homo sapiens]
Variants: generation of homozygous and heterozygous TPST-1 and/or TPST-2 knockout mutant mice. Disruption of one allele at the TPST-1 locus has no significant effect, and TPST-1+/- mice appear normal, have unaltered fertility and growth curves. TPST-1 -/- mice show reduced postnatal body weight. Disruption of the TPST-2 gene also causes no significant effect in TPST-2+/- mice, but TPST-2-/- mice also show reduced postnatal body weight like TPST-1 -/-mice, but reached normal body weight at 10 weeks of age. The most significant difference between TPST-1 -/- and TPST-2 -/- is the reduced fertility of TPST-2 knockout mice [Mus musculus]
Subunits: More TSPT-1 and TPST-2 are predicted to have type II transmembrane topology with a short 8-residue N-terminal cytoplasmic domain, an about 17-residue transmembrane domain and a luminal catalytic domain [Homo sapiens]
Crystal structure: determination of crystal and three dimensional structures of the isozymes [Homo sapiens]
Cloning: isozymes TPST-1 and TPST-2, DNA and amino acid sequence determinationand analysis, sequence comparison [Homo sapiens]; isozymes TPST-1 and TPST-2. TPST-1 DNA and amino acid sequence determinationand analysis, sequence comparison [Mus musculus]; TPST DNA and amino acid sequence determinationand analysis, sequence comparison [Drosophila melanogaster]; TPST-1, sequence comparison [Rattus norvegicus, Bos taurus]
Organism: isozymes TPST-1 and TPST-2 []
pH Optimum: 6 isozyme TPST-2 [Homo sapiens]; 6.5 isozyme TPST-1 [Homo sapiens]

Chen, B.H.; Wang, C.C.; Lu, L.Y.; Hung, K.S.; Yang, Y.S. Fluorescence assay for protein post-translational tyrosine sulfation (2013), Anal. Bioanal. Chem., 405, 1425-1429.
Organisms: Drosophila melanogaster
Natural substrates and products: 3'-phosphoadenylyl sulfate + glutathione S-transferase-tagged P-selectin glycoprotein ligand-1 -> adenosine 3',5'-bisphosphate + glutathione S-transferase-tagged P-selectin glycoprotein ligand-1 tyrosine O-sulfate; 3'-phosphoadenylyl sulfate + P-selectin glycoprotein ligand-1 -> adenosine 3',5'-bisphosphate + P-selectin glycoprotein ligand-1 tyrosine O-sulfate (i.e. ATEYEYLDYDFL)
Inhibitors (-): 3'-phosphoadenylyl sulfate
Ki: 0.031 mM for 3'-phosphoadenylyl sulfate (using glutathione S-transferase-tagged P-selectin glycoprotein ligand-1 as substrate,in 50 mM MES buffer (pH 6.5), 5 mM 2-mercaptoethanol, at 37°C); 0.061 mM for 3'-phosphoadenylyl sulfate (using P-selectin glycoprotein ligand-1 as substrate,in 50 mM MES buffer (pH 6.5), 5 mM 2-mercaptoethanol, at 37°C)
KM: 0.0021 mM for 3'-phosphoadenylyl sulfate (using glutathione S-transferase-tagged P-selectin glycoprotein ligand-1 as cosubstrate, in 50 mM MES buffer (pH 6.5), 5 mM 2-mercaptoethanol, at 37°C); 0.011 mM for P-selectin glycoprotein ligand-1 (using glutathione S-transferase-tagged P-selectin glycoprotein ligand-1 as cosubstrate, in 50 mM MES buffer (pH 6.5), 5 mM 2-mercaptoethanol, at 37°C); 0.016 mM for 3'-phosphoadenylyl sulfate (using P-selectin glycoprotein ligand-1 as cosubstrate, in 50 mM MES buffer (pH 6.5), 5 mM 2-mercaptoethanol, at 37°C); 0.053 mM for P-selectin glycoprotein ligand-1 (using P-selectin glycoprotein ligand-1 as cosubstrate, in 50 mM MES buffer (pH 6.5), 5 mM 2-mercaptoethanol, at 37°C)
kcat: 0.045 s-1 for P-selectin glycoprotein ligand-1 (using glutathione S-transferase-tagged P-selectin glycoprotein ligand-1 as cosubstrate, in 50 mM MES buffer (pH 6.5), 5 mM 2-mercaptoethanol, at 37°C); 0.058 s-1 for 3'-phosphoadenylyl sulfate (using glutathione S-transferase-tagged P-selectin glycoprotein ligand-1 as cosubstrate, in 50 mM MES buffer (pH 6.5), 5 mM 2-mercaptoethanol, at 37°C); 0.1 s-1 for P-selectin glycoprotein ligand-1 (using P-selectin glycoprotein ligand-1 as cosubstrate, in 50 mM MES buffer (pH 6.5), 5 mM 2-mercaptoethanol, at 37°C); 0.11 s-1 for 3'-phosphoadenylyl sulfate (using P-selectin glycoprotein ligand-1 as cosubstrate, in 50 mM MES buffer (pH 6.5), 5 mM 2-mercaptoethanol, at 37°C)
kcat/KM: 2 mM-1 s-1 for P-selectin glycoprotein ligand-1 (using P-selectin glycoprotein ligand-1 as cosubstrate, in 50 mM MES buffer (pH 6.5), 5 mM 2-mercaptoethanol, at 37°C); 4.2 mM-1 s-1 for P-selectin glycoprotein ligand-1 (using glutathione S-transferase-tagged P-selectin glycoprotein ligand-1 as cosubstrate, in 50 mM MES buffer (pH 6.5), 5 mM 2-mercaptoethanol, at 37°C); 6.7 mM-1 s-1 for 3'-phosphoadenylyl sulfate (using P-selectin glycoprotein ligand-1 as cosubstrate, in 50 mM MES buffer (pH 6.5), 5 mM 2-mercaptoethanol, at 37°C); 18.2 mM-1 s-1 for 3'-phosphoadenylyl sulfate (using glutathione S-transferase-tagged P-selectin glycoprotein ligand-1 as cosubstrate, in 50 mM MES buffer (pH 6.5), 5 mM 2-mercaptoethanol, at 37°C)
Cloning: substance protein A-fused tyrosylprotein sulfotransferase is expressed in Escherichia coli BL21(DE3) cells

Lu, L.; Chen, B.; Wu, J.; Wang, C.; Chen, D.; Yang, Y. Implantation of post-translational tyrosylprotein sulfation into a prokaryotic expression system (2011), ChemBioChem, 12, 377-379.
Organisms: Homo sapiens
Natural substrates and products: 3'-phosphoadenylyl sulfate + PSGL-1 protein -> adenosine 3',5'-bisphosphate + PSGL-1 protein tyrosine-O-sulfate (i.e. ATEYEYLDYDFL)
Inhibitors (-): adenosine 3',5'-bisphosphate
Localisation: Golgi apparatus (a type-II membrane protein that exposes the catalytic domain in Golgi lumen)
Cloning: expressed in Escherichia coli BL21(DE3) cells

Danan, L.M.; Yu, Z.; Ludden, P.J.; Jia, W.; Moore, K.L.; Leary, J.A. Catalytic mechanism of Golgi-resident human tyrosylprotein sulfotransferase-2: a mass spectrometry approach (2010), J. Am. Soc. Mass Spectrom., 21, 1633-1642.
Organisms: Homo sapiens
Natural substrates and products: 3'-phosphoadenylyl sulfate + VTDsYYYPDI => adenosine 3',5'-bisphosphate + VTDsYYsYPDI; 3'-phosphoadenylyl sulfate + VTDYYYPDI => adenosine 3',5'-bisphosphate + VTDsYYYPDI
Inhibitors (-): adenosine 3',5'-bisphosphate (product inhibition)
Ki: 0.00016 mM for adenosine 3',5'-bisphosphate (with VTDsYYYPDI as substrate, in 20 mM MOPS, at pH 7.5, 100 mM NaCl, at 30°C); 0.00074 mM for adenosine 3',5'-bisphosphate (with VTDYYYPDI as substrate, in 20 mM MOPS, at pH 7.5, 100 mM NaCl, at 30°C)
KM: 0.0031 mM for VTDsYYYPDI (in 20 mM MOPS, at pH 7.5, 100 mM NaCl, at 30°C); 0.0048 mM for 3'-phosphoadenylyl sulfate (with VTDsYYYPDI as cosubstrate, in 20 mM MOPS, at pH 7.5, 100 mM NaCl, at 30°C); 0.0087 mM for 3'-phosphoadenylyl sulfate (with VTDYYYPDI as cosubstrate, in 20 mM MOPS, at pH 7.5, 100 mM NaCl, at 30°C); 0.0193 mM for VTDYYYPDI (in 20 mM MOPS, at pH 7.5, 100 mM NaCl, at 30°C)
Localisation: Golgi apparatus
Cloning: expressed in CHO-K1 cells
Purification: HPC4 affinity column chromatography, and gel filtration

Kim, T.H.; Kim, D.H.; Nam, H.W.; Park, S.Y.; Shim, J.; Cho, J.W. Tyrosylprotein sulfotransferase regulates collagen secretion in Caenorhabditis elegans (2010), Mol. Cells, 29, 413-418.
Organisms: Caenorhabditis elegans, Caenorhabditis elegans N2
Natural substrates and products: 3'-phosphoadenylyl sulfate + ROL-6 protein tyrosine -> adenosine 3',5'-bisphosphate + ROL-6 protein tyrosine-O-sulfate (the enzyme sulfates three tyrosine residues of ROL-6 protein in vitro) [Caenorhabditis elegans, Caenorhabditis elegans N2]
Function: malfunction (knockdown of the enzyme blocks the cuticle localization of ROL-6) [Caenorhabditis elegans]; physiological function (the enzyme regulates cuticle organization by promoting the transport of ROL-6 from the trans Golgi network to the cuticle. The sulfation of ROL-6 by TPST-1 is critical for its proper localization) [Caenorhabditis elegans]
Localisation: Golgi apparatus (the enzyme is localized to the trans-Golgi network) [Caenorhabditis elegans]
Subunits: x * 47000, SDS-PAGE [Caenorhabditis elegans]
Molecular weight: 47000 Da (x * 47000, SDS-PAGE) [Caenorhabditis elegans]
Cloning: expressed in HEK-293 cells [Caenorhabditis elegans]
Purification: Ni-NTA agarose bead chromatography, and gel filtration [Caenorhabditis elegans]

Teramoto, T.; Fujikawa, Y.; Kawaguchi, Y.; Kurogi, K.; Soejima, M.; Adachi, R.; Nakanishi, Y.; Mishiro-Sato, E.; Liu, M.C.; Sakakibara, Y.; Suiko, M.; Kimura, M.; Kakuta, Y. Crystal structure of human tyrosylprotein sulfotransferase-2 reveals the mechanism of protein tyrosine sulfation reaction (2013), Nat. Commun., 4, 1572.
Organisms: Homo sapiens
Substrates and products: 3'-phosphoadenylyl sulfate + peptide C4P5Y3 -> ?
Localisation: Golgi apparatus
Crystal structure: in complex with substrate peptide C4P5Y3

Zhou, W.; Wei, L.; Xu, J.; Zhai, Q.; Jiang, H.; Chen, R.; Chen, Q.; Sun, J.; Chu, J.; Zhu, L.; Liu, C.M.; Li, C. Arabidopsis Tyrosylprotein sulfotransferase acts in the auxin/PLETHORA pathway in regulating postembryonic maintenance of the root stem cell niche (2010), Plant Cell, 22, 3692-3709.
Organisms: Arabidopsis thaliana
Natural substrates and products: 3'-phosphoadenylyl sulfate + protein tyrosine -> adenosine 3',5'-bisphosphate + protein tyrosine-O-sulfate
Function: malfunction (mutation of the enzyme leads to defective maintenance of the root stem cell niche, decreased meristematic activity, and stunted root growth. Mutation of the enzyme also impairs basal- and auxin-induced expression of the Plethora stem cell transcription factor genes); physiological function (Arabidopsis tyrosylprotein sulfotransferase acts in the auxin/Plethora (PLT) pathway in regulating postembryonic maintenance of the root stem cell niche by regulating basal- and auxin-induced expression of PLT1 and PLT2. The enzyme also affects local auxin biosynthesis in the root meristem)
Source tissue: root

Zhou, W.; Duckworth, B.P.; Geraghty, R.J. Fluorescent peptide sensors for tyrosylprotein sulfotransferase activity (2014), Anal. Biochem., 461, 1-6.
Organisms: Homo sapiens
Substrates and products: 3'-phosphoadenylyl sulfate + [PSGL-1 peptide]-L-tyrosine -> adenosine 3',5'-bisphosphate + [PSGL-1 peptide]-L-tyrosine-O-sulfate; 3'-phosphoadenylyl sulfate + [Y+3 peptide]-L-tyrosine -> adenosine 3',5'-bisphosphate + [Y+3 peptide]-L-tyrosine-O-sulfate (i.e. biotin-RDRRQATEYEYLDYDFLPETEPPP)
Metals and ions: no requirement of divalent metal ions
Inhibitors (-): 3'-phosphoadenosine 5'-phosphate; PSGL-1 peptide
IC50: 0.0005 mM for PSGL-1 peptide (isoform TPST1, at pH 7.5 and 25°C); 0.0007 mM for PSGL-1 peptide (isoform TPST2, at pH 7.5 and 25°C); 0.0099 mM for 3'-phosphoadenosine 5'-phosphate (isoform TPST1, at pH 7.5 and 25°C); 0.011 mM for 3'-phosphoadenosine 5'-phosphate (isoform TPST2, at pH 7.5 and 25°C)
KM: 0.0018 mM for [Y+3 peptide]-L-tyrosine (isoform TPST2, at pH 7.5 and 25°C); 0.0019 mM for [Y+3 peptide]-L-tyrosine (isoform TPST1, at pH 7.5 and 25°C)
kcat: 0.054 s-1 for [Y+3 peptide]-L-tyrosine (isoform TPST1, at pH 7.5 and 25°C); 0.065 s-1 for [Y+3 peptide]-L-tyrosine (isoform TPST2, at pH 7.5 and 25°C)
kcat/KM: 29 mM-1 s-1 for [Y+3 peptide]-L-tyrosine (isoform TPST1, at pH 7.5 and 25°C); 37 mM-1 s-1 for [Y+3 peptide]-L-tyrosine (isoform TPST2, at pH 7.5 and 25°C)
Subunits: x * 45000, SDS-PAGE
Molecular weight: 45000 Da (x * 45000, SDS-PAGE)
pH optimum: 6
Cloning: expressed in Sf9 insect cells
Purification: Ni-NTA column chromatography, and Superdex 200 gel filtration

Marforio, T.D.; Giacinto, P.; Bottoni, A.; Calvaresi, M. Computational evidence for the catalytic mechanism of tyrosylprotein sulfotransferases: a density functional theory investigation (2015), Biochemistry, 54, 4404-4410.
Organisms: Homo sapiens
Natural substrates and products: 3'-phosphoadenylyl sulfate + protein tyrosine -> adenosine 3',5'-bisphosphate + protein tyrosine-O-sulfate

Nedumpully-Govindan, P.; Li, L.; Alexov, E.G.; Blenner, M.A.; Ding, F. Structural and energetic determinants of tyrosylprotein sulfotransferase sulfation specificity (2014), Bioinformatics, 30, 2302-2309.
Organisms: Homo sapiens
Natural substrates and products: 3'-phosphoadenylyl sulfate + protein tyrosine -> adenosine 3',5'-bisphosphate + protein tyrosine-O-sulfate
Localisation: Golgi apparatus; membrane
Subunits: homodimer

Hartmann-Fatu, C.; Bayer, P. Determinants of tyrosylprotein sulfation coding and substrate specificity of tyrosylprotein sulfotransferases in metazoans (2016), Chem. Biol. Interact., 259, 17-22.
Organisms: Homo sapiens
Natural substrates and products: 3'-phosphoadenylyl sulfate + protein tyrosine -> adenosine 3',5'-bisphosphate + protein tyrosine-O-sulfate
Expression: down-regulated (isoform TPST-1 is down-regulated in a dose-dependent manner when increasing shear stress stimulus is applied to cells); up-regulated (isoform TPST-2 is up-regulated in a dose-dependent manner when increasing shear stress stimulus is applied to cells)
Localisation: Golgi apparatus
Source tissue: HUVEC cell
Subunits: homodimer

Hartmann-Fatu, C.; Trusch, F.; Moll, C.N.; Michin, I.; Hassinen, A.; Kellokumpu, S.; Bayer, P. Heterodimers of tyrosylprotein sulfotransferases suggest existence of a higher organization level of transferases in the membrane of the trans-Golgi apparatus (2015), J. Mol. Biol., 427, 1404-1412.
Organisms: Homo sapiens
Natural substrates and products: 3'-phosphoadenylyl sulfate + protein tyrosine -> adenosine 3',5'-bisphosphate + protein tyrosine-O-sulfate
Localisation: Golgi apparatus; membrane
Source tissue: HeLa cell
Subunits: heterodimer (isoforms TPST1/TPST2 also organize as heterodimer with sialyltransferases); homodimer

Jiang, Z.; Zhu, J.; Ma, Y.; Hong, C.; Xiao, S.; Jin, L. Tyrosylprotein sulfotransferase 1 expression is negatively correlated with c-Met and lymph node metastasis in human lung cancer (2015), Mol. Med. Rep., 12, 5217-5222.
Organisms: Homo sapiens
Natural substrates and products: 3'-phosphoadenylyl sulfate + protein tyrosine -> adenosine 3',5'-bisphosphate + protein tyrosine-O-sulfate
Localisation: membrane
Source tissue: lung cancer cell
Post-translational modification: glycoprotein
Application: medicine (isoform TPST1 expression is associated with the tumornodemetastasis stage and lymph node metastasis in patients with lung cancer)

Singh, W.; Karabencheva-Christova, T.; Sparagano, O.; Black, G.; Petrov, P.; Christov, C. Dimerization and ligand binding in tyrosylprotein sulfotransferase-2 are influenced by molecular motions (2016), RSC Adv., 6, 18542-18548.
Organisms: Homo sapiens
Natural substrates and products: 3'-phosphoadenylyl sulfate + protein tyrosine -> adenosine 3',5'-bisphosphate + protein tyrosine-O-sulfate
Variants: W113A (the mutant is not able to dimerize)
Subunits: homodimer

Wang, C.C.; Chen, B.H.; Lu, L.Y.; Hung, K.S.; Yang, Y.S. Preparation of tyrosylprotein sulfotransferases for in vitro one-pot enzymatic synthesis of sulfated proteins/peptides (2018), ACS Omega, 3, 11633-11642 .
Organisms: Drosophila melanogaster, Homo sapiens
Natural substrates and products: 3'-phosphoadenylyl sulfate + protein tyrosine -> adenosine 3',5'-bisphosphate + protein tyrosine-O-sulfate [Homo sapiens, Drosophila melanogaster]
Substrates and products: 3'-phosphoadenylyl sulfate + P-selectin glycoprotein ligand-1 -> ? (recombinantly expressed substrate PSGL-1, glycoprotein found on the plasma membrane of neutrophils or monocytes. TPST activity on GST-tagged PSGL-1 is not affected by the GST fusion tag) [Homo sapiens, Drosophila melanogaster]
Function: physiological function (protein tyrosine sulfation (PTS), catalyzed by membrane-anchored tyrosylprotein sulfotransferase (TPST), is one of the most common posttranslational modifications of secretory and transmembrane proteins. PTS, a key modulation of extracellular protein-protein interactions, accounts for various important biological activities, namely, virus entry, inflammation, coagulation, and sterility. PTS occurs in the trans-Golgi network, and the sulfated proteins and peptides are typically transmembrane or secretory proteins) [Homo sapiens, Drosophila melanogaster]
Localisation: Golgi membrane [Homo sapiens, Drosophila melanogaster]; membrane (a type II membrane enzyme) [Homo sapiens, Drosophila melanogaster]; trans-Golgi network [Homo sapiens, Drosophila melanogaster]
Cloning: gene Tpst, recombinant expression of His-tagged enzyme fused to GST or NusA in Escherichia coli strain BL21(DE3), method optimization, overview [Drosophila melanogaster]; gene TPST1, recombinant expression of His-tagged enzyme fused to GST or NusA in Escherichia coli strain BL21(DE3), method optimization, overview [Homo sapiens]; gene TPST2, recombinant expression of His-tagged enzyme fused to GST or NusA in Escherichia coli strain BL21(DE3), method optimization, overview [Homo sapiens]
Purification: preparation of TPST from Golgi-enriched membrane fractions, recombinant His-tagged GST- or NusA-fused enzyme from Escherichia coli strain BL21(DE3) to homogeneity by nickel affinity chromatography, low solubility or contamination with tag material [Homo sapiens, Drosophila melanogaster]
Application: synthesis (usage of tyrosylprotein sulfotransferases for in vitro one-pot enzymatic synthesis of sulfated proteins/peptides) [Homo sapiens, Drosophila melanogaster]

Huang, B.Y.; Chen, P.C.; Chen, B.H.; Wang, C.C.; Liu, H.F.; Chen, Y.Z.; Chen, C.S.; Yang, Y.S. High-throughput screening of sulfated proteins by using a genome-wide proteome microarray and protein tyrosine sulfation system (2017), Anal. Chem., 89, 3278-3284 .
Organisms: Drosophila melanogaster
Natural substrates and products: 3'-phosphoadenylyl sulfate + protein tyrosine -> adenosine 3',5'-bisphosphate + protein tyrosine-O-sulfate
Substrates and products: localization of the potential sulfation sites of Escherichia coli proteins on a proteome microarray by using a 3'-phosphoadenosine 5'-phosphosulfate (PAPS) synthase (recombinant hPAPSS-1, UniProt ID O43252)-coupled tyrosylprotein sulfotransferase (TPST) catalysis system that involves in situ PAPS generation and TPST catalysis. Among the 4256 Escherichia coli strain K12 proteins, 875 sulfated proteins are identified via antisulfotyrosine primary and Cy3-labeled antimouse secondary antibodies and are potential proteins subjected to tyrosine sulfation by the recombinant Drosophila melanogaster TPST (DmTPST) with human PAPSS-1. Method overview
Function: physiological function (protein tyrosine sulfation (PTS) is a posttranslational modification commonly detected in secreted proteins and cell-surface receptors. PTS facilitates protein-protein interactions and critically affects enzymatic activity and protein lifespan, and PTS is catalyzed by the enzyme tyrosylprotein sulfotransferase (TPST), a Golgi-localized type II transmembrane protein. In contrast to phosphorylation, which is central to intracellular signal transduction, sulfation modulates cell-cell and cell-matrix communication, and TPST functions at critical steps in generating the sulfation that forms a part of the recognition motifs for adhesion molecules, chemokines, growth factors and their receptors, and pathogens. PTS plays a crucial role in physiology and pathology, including in the immune responses and viral infection involved in numerous diseases)
Localisation: Golgi apparatus; Golgi membrane; membrane (a type II membrane enzyme)
pH optimum: 6.5 (assay at, recombinant hPAPSS-1 and DmTPST in a coupled assay using Escherchia coli proteins as substrates)
Temperature optimum: 6.5 °C (assay at, recombinant hPAPSS-1 and DmTPST in a coupled assay using Escherchia coli proteins as substrates)

Zhou, W.; Wang, Y.; Xie, J.; Geraghty, R.J. A fluorescence-based high-throughput assay to identify inhibitors of tyrosylprotein sulfotransferase activity (2017), Biochem. Biophys. Res. Commun., 482, 1207-1212 .
Organisms: Homo sapiens
Natural substrates and products: 3'-phosphoadenylyl sulfate + protein tyrosine -> adenosine 3',5'-bisphosphate + protein tyrosine-O-sulfate
Substrates and products: 3'-phosphoadenylyl sulfate + peptide Y+1 tyrosine -> adenosine 3',5'-bisphosphate + peptide Y+1 tyrosine-O-sulfate; 3'-phosphoadenylyl sulfate + peptide Y+1 tyrosine -> adenosine 3',5'-bisphosphate + peptide Y+1 tyrosine-O-sulfate (i.e. peptide Glu-Leu-Asp-Tyr-Dap-Gly-Glu-Ala); development of a fluorescent peptide assay, termed TPST2/Y+1 peptide assay, for TPST1 and 2 activity, substrate screening using the LOPAC library in a high-throughput screening, overview
Inhibitors (-): aurintricarboxylic acid (95% inhibition at 0.02 mM; complete inhibition at 0.02 mM); fluphenazine; guanidinyl-naltrindole di-trifluoroacetate (74% inhibition at 0.02 mM; 77% inhibition at 0.02 mM); development of a fluorescent peptide assay for TPST2 activity, inhibitor screening using the LOPAC library in a high-throughput screening, overview. The assay method is sensitive, reproducible and can identify valid TPST inhibitors under high-throughput screening (HTS) conditions. Sodium chlorate inhibits TPST activity via competitive inhibition of PAPS synthetases; development of a fluorescent peptide assay for TPST2 activity, inhibitor screening using the LOPAC library in a high-throughput screening, overview. The assay method is sensitive, reproducible and can identify valid TPST inhibitors under high-throughput screening (HTS) conditions. Sodium chlorate inhibits TPST activity via competitive inhibition of PAPS synthetases. Molecular docking using the crystal structure of TPST2 (PDB 3AP1); suramin (possesses inhibitory properties consistent with a competitive inhibitor of substrate binding, molecular docking reveals a good fit of suramin into the TPST2 substrate-binding pocket, inhibition kinetic mechanism, overview. 96% inhibition at 0.02 mM; possesses inhibitory properties consistent with a competitive inhibitor of substrate binding, molecular docking reveals a good fit of suramin into the TPST2 substrate-binding pocket, inhibition kinetic mechanism, overview. Complete inhibition at 0.02 mM)
IC50: 0.00045 mM for aurintricarboxylic acid (pH 6.5, 22°C, recombinant TPST1); 0.00046 mM for aurintricarboxylic acid (pH 6.5, 22°C, recombinant TPST1); 0.0014 mM for suramin (pH 6.5, 22°C, recombinant TPST1); 0.0016 mM for guanidinyl-naltrindole di-trifluoroacetate (pH 6.5, 22°C, recombinant TPST1); 0.0024 mM for guanidinyl-naltrindole di-trifluoroacetate (pH 6.5, 22°C, recombinant TPST1)
KM: Michaelis-Menten kinetics; 0.002 mM for peptide Y+1 tyrosine (pH 6.5, 22°C, recombinant TPST in presence of 0.001 mM suramin); 0.0044 mM for peptide Y+1 tyrosine (pH 6.5, 22°C, recombinant TPST); 0.0051 mM for 3'-phosphoadenylyl sulfate (pH 6.5, 22°C, recombinant TPST); 0.0054 mM for 3'-phosphoadenylyl sulfate (pH 6.5, 22°C, recombinant TPST in presence of 0.001 mM suramin)
Function: physiological function (tyrosylprotein sulfotransferases (TPSTs) are Golgi-resident type II transmembrane proteins that catalyze the transfer of a sulfuryl group from the 3'-phosphoadenosine-5'-phosphosulfate (PAPS) donor to the side chain of select tyrosine residues of proteins translocating the secretory pathway. Proteins with modified sulfotyrosine residues often reside in the extracellular space and participate in protein-protein interactions. TPST-modified proteins are involved in processes such as immune cell trafficking, complement function and coagulation regulation)
Localisation: Golgi membrane (TPST is a Golgi-resident type II transmembrane)
pH optimum: 6.5 (assay at)
Temperature optimum: 22 °C (assay at room temperature)
Cloning: gene TPST1, recombinant expression in Spodoptera frugiperda cells using the baculovirus transfection method
Purification: recombinant TPST1 from Spodoptera frugiperda cells

Byrne, D.P.; Li, Y.; Ngamlert, P.; Ramakrishnan, K.; Eyers, C.E.; Wells, C.; Drewry, D.H.; Zuercher, W.J.; Berry, N.G.; Fernig, D.G.; Eyers, P.A. New tools for evaluating protein tyrosine sulfation tyrosylprotein sulfotransferases (TPSTs) are novel targets for RAF protein kinase inhibitors (2018), Biochem. J., 475, 2435-2455 .
Organisms: Homo sapiens
Natural substrates and products: 3'-phosphoadenylyl sulfate + protein tyrosine -> adenosine 3',5'-bisphosphate + protein tyrosine-O-sulfate
Substrates and products: 3'-phosphoadenylyl sulfate + EDFEDYEFDG -> adenosine 3',5'-bisphosphate + EDFEDY(sulfated)EFDG (GST-tagged CC4-tide, peptide 5-FAM-EDFEDYEFDG-CONH2, from human complement C4 protein); 3'-phosphoadenylyl sulfate + ERHTRSYDYMEGGD -> adenosine 3',5'-bisphosphate + ERHTRSYDY(sulfated)MEGGD (FGF7-tide, peptide 5-FAM-ERHTRSYDYMEGGD-CONH2, from fibroblast growth factor 7); 3'-phosphoadenylyl sulfate + TEYEYLDYDFLPETE -> adenosine 3',5'-bisphosphate + TEYEYLDY(sulfated)DFLPETE (PSGL1-tide, peptide 5-FAM-TEYEYLDYDFLPETE-CONH2, from P-selectin glycoprotein ligand-1); 3'-phosphoadenylyl sulfate + TTVTDYYYPDIFSS -> adenosine 3',5'-bisphosphate + TTVTDY(sulfated)YYPDIFSS (CCR8-tide, peptide 5-FAM-TTVTDYYYPDIFSS-CONH2, from C-C motif chemokine receptor 8); a microfluidic assay is used to quantify real-time peptide sulfation by TPST1. No activity with peptide lacking the single acceptor tyrosine residue, 5-FAM-EDFEDFEFDG-CONH2; a microfluidic assay is used to quantify real-time peptide sulfation by TPST2. No activity with peptide lacking the single acceptor tyrosine residue, 5-FAM-EDFEDFEFDG-CONH2
Metals and ions: Mg2+ (required)
Activators (+): vemurafenib (complete inhibition of TPST1 at 0.4 mM, vemurafenib potentially induces partial TPST-1 activation at lower concentrations, inhibiting the activity at higher concentrations)
Inhibitors (-): adenosine 3',5'-bisphosphate (product inhibition); ATP; CoA; dabrafenib (complete inhibition of TPST1 at 0.4 mM); dephospho-CoA (inhibits slightly at 0.1 mM, the inhibition is increased by addition of PAPS); GW305074X; GW406108X; target-validated protein kinase inhibitors can be repurposed, or redesigned, as more-specific TPST inhibitors to help evaluate the sulfotyrosyl proteome. Mechanistic inhibition of cellular tyrosine sulfation might be relevant to some of the phenotypes observed in cells exposed to anionic TPST ligands and RAF protein kinase inhibitors. Biochemical and small-molecule screening by DSF and TPST enzyme assay of the PKIS chemical comprising 367 largely ATP-competitive kinase inhibitors, covering 31 chemotypes originally designed to inhibit 24 distinct protein kinases. Multiple RAF kinase inhibitors target TPST catalytic activity in vitro. Docking analysis of TPST ligandsTo model the interaction of hit and control TPST1/2 ligands, including rottlerin, suramin, the sorafenib-derivative RAF265, and GW305074X with TPST1. Molecular docking is employed to evaluate potential binding modes of compounds using the crystal structure of TPST1 (PDB ID 5WRI). Like TPST2, TPST1 possesses two adjacent docking sites in the extended catalytic region that accommodate binding of substrates, placing the tyrosine-containing substrate (left site) in proximity to the sulfate group of PAPS; target-validated protein kinase inhibitors can be repurposed, or redesigned, as more-specific TPST inhibitors to help evaluate the sulfotyrosyl proteome. Mechanistic inhibition of cellular tyrosine sulfation might be relevant to some of the phenotypes observed in cells exposed to anionic TPST ligands and RAF protein kinase inhibitors. Biochemical and small-molecule screening by DSF and TPST enzyme assay of the PKIS chemical comprising 367 largely ATP-competitive kinase inhibitors, covering 31 chemotypes originally designed to inhibit 24 distinct protein kinases. Multiple RAF kinase inhibitors target TPST catalytic activity in vitro. Ligand screening via dual-pronged approach, employing firstly a rapid TPST1 DSF assay and secondly a TPST1 enzyme assay; RAF265 (a phase I imidazo-benzimidazole RAF inhibitor, complete inhibition of TPST1 at 0.4 mM); rottlerin; sorafenib (complete inhibition of TPST1 at 0.4 mM); suramin; vemurafenib (complete inhibition of TPST1 at 0.4 mM, vemurafenib potentially induces partial TPST-1 activation at lower concentrations, inhibiting the activity at higher concentrations); ZM336372 (complete inhibition of TPST1 at 0.4 mM)
IC50: 0.0015 mM for adenosine 3',5'-bisphosphate (pH 7.4, 20°C, recombinant His6-tagged enzyme); 0.0065 mM for RAF265 (pH 7.4, 20°C, recombinant His6-tagged enzyme); 0.0873 mM for CoA (pH 7.4, 20°C, recombinant His6-tagged enzyme); 0.1665 mM for dephospho-CoA (pH 7.4, 20°C, recombinant His6-tagged enzyme); 0.3786 mM for ATP (pH 7.4, 20°C, recombinant His6-tagged enzyme)
Function: malfunction (mechanistic inhibition of cellular tyrosine sulfation might be relevant to some of the phenotypes observed in cells exposed to anionic TPST ligands and RAF protein kinase inhibitors. Multiple RAF kinase inhibitors target TPST catalytic activity in vitro)
Localisation: Golgi membrane
pH optimum: 7.4 (assay at)
Temperature optimum: 20 °C (assay at)
Thermal stability: the purified recombinant enzyme is stabilized by PAPS, kinetics, overview; 39.8 °C (Tm of purified recombinant His6-tagged TPST2); 40.3 °C (Tm of purified recombinant His6-tagged TPST1)
Stability: the purified recombinant enzyme is thermally stabilized by PAPS, kinetics, overview
Cloning: gene TPST1, recombinant expression of N-terminally His6-tagged TPST1 (residues Lys43-Leu360) lacking the transmembrane domains in Escherichia coli strain BL21(DE3)pLysS in inclusion bodies; gene TPST2, recombinant expression of N-terminally His6-tagged TPST2 (residues Gly43-Leu359) lacking the transmembrane domains in Escherichia coli strain BL21(DE3)pLysS in inclusion bodies
Purification: recombinant His6-tagged TPST1 (residues Lys43-Leu360) lacking the transmembrane domain, solubilized and refolded from inclusion bodies after expression in Escherichia coli strain BL21(DE3)pLysS by nickel affinity chromatography and gel filtration; recombinant His6-tagged TPST2 (residues Gly43-Leu359) lacking the transmembrane domain, solubilized and refolded from inclusion bodies after expression in Escherichia coli strain BL21(DE3)pLysS by nickel affinity chromatography and gel filtration
Renaturation: recombinant His6-tagged TPST1 (residues Lys43-Leu360) lacking the transmembrane domains from Escherichia coli strain BL21(DE3)pLysS inclusion bodies by ultrafiltration, dilution in 100 mM Na-acetate, pH 4.5, 6 M guanidine hydrochloride, and 10 mM DTT, concentrated TPST (about 150 mg) is slowly added to refolding buffer containing 50 mM Tris-HCl, pH 8.5, 500 mM guanidine hydrochloride, 10 mM NaCl, 0.4 mM KCl, 0.1 mM EDTA, 0.14 mM n-dodecyl beta-D-maltoside, 5 mM reduced glutathione, and 2.5 mM oxidised glutathione. The refolding mixture is then incubated for 20 h at 4°C without mixing and precipitated protein is subsequently removed by centrifugation; recombinant His6-tagged TPST2 (residues Gly43-Leu359) lacking the transmembrane domains from Escherichia coli strain BL21(DE3)pLysS inclusion bodies by ultrafiltration, dilution in 100 mM Na-acetate, pH 4.5, 6 M guanidine hydrochloride, and 10 mM DTT, concentrated TPST (about 150 mg) is slowly added to refolding buffer containing 50 mM Tris-HCl, pH 8.5, 500 mM guanidine hydrochloride, 10 mM NaCl, 0.4 mM KCl, 0.1 mM EDTA, 0.14 mM n-dodecyl beta-D-maltoside, 5 mM reduced glutathione, and 2.5 mM oxidised glutathione. The refolding mixture is then incubated for 20 h at 4°C without mixing and precipitated protein is subsequently removed by centrifugation

Enzyme: EC 2.8.2.20: protein-tyrosine sulfotransferase.
Stone 2009, Names used: TPST [Rattus norvegicus, Bos taurus]; TPST-1 [Drosophila melanogaster, Mus musculus, Homo sapiens, Rattus norvegicus]; TPST-2 [Drosophila melanogaster, Mus musculus, Homo sapiens]; tyrosylprotein sulfotransferase [Drosophila melanogaster, Mus musculus, Homo sapiens, Rattus norvegicus, Bos taurus]
Chen 2013, Names used: TPST; tyrosylprotein sulfotransferase
Lu 2011, Names used: TPST-2 (isoform); tyrosylprotein sulfotransferase
Danan 2010, Names used: TPST-2; tyrosylprotein sulfotransferase-2
Kim 2010, Names used: TPST-1 [Caenorhabditis elegans]; tyrosylprotein sulfotransferase [Caenorhabditis elegans]
Teramoto 2013, Protein: TPST2 (O60704)
Teramoto 2013, Names used: tyrosylprotein sulfotransferase-2
Zhou 2010, Protein: ecotypes Columbia, C24, Landsberg erecta, and Wassilewskija
Zhou 2010, Names used: AQC1; TPST; tyrosylprotein sulfotransferase
Zhou 2014, Protein: TPST1 (O60507), TPST2 (O60704)
Zhou 2014, Names used: TPST1 (isoform); TPST2 (isoform); tyrosylprotein sulfotransferase
Marforio 2015, Protein: TPST2 (O60704)
Marforio 2015, Names used: TPST-2; tyrosylprotein sulfotransferase
Nedumpully-Govindan 2014, Protein: TPST1 (O60507), TPST2 (O60704)
Nedumpully-Govindan 2014, Names used: TPST-1 (isoform); TPST-2 (isoform); tyrosylprotein sulfotransferase
Hartmann-Fatu 2016, Protein: TPST1 (O60507), TPST2 (O60704)
Hartmann-Fatu 2016, Names used: TPST; TPST-1 (isoform); TPST-2 (isoform); tyrosylprotein sulfotransferase
Hartmann-Fatu 2015, Names used: TPST1 (isoform); TPST2 (isoform); tyrosylprotein sulfotransferase
Jiang 2015, Protein: TPST1 (O60507)
Jiang 2015, Names used: TPST-1; tyrosylprotein sulfotransferase 1
Singh 2016, Protein: TPST2 (O60704)
Singh 2016, Names used: TPST-2; tyrosylprotein sulfotransferase-2
Wang 2018, Protein: Tpst (Q9VYB7) [Drosophila melanogaster]; TPST1 (O60507), TPST2 (O60704) [Homo sapiens]
Wang 2018, Names used: DmTPST [Homo sapiens, Drosophila melanogaster]; TPST [Homo sapiens, Drosophila melanogaster]; TPST-1 [Homo sapiens]; TPST-2 [Homo sapiens]; TPST1 [Homo sapiens]; TPST2 [Homo sapiens]; tyrosylprotein sulfotransferase [Homo sapiens, Drosophila melanogaster]
Huang 2017, Protein: Tpst (Q9VYB7)
Huang 2017, Names used: DmTPST; TPST; tyrosylprotein sulfotransferase
Zhou 2017, Protein: TPST1 (O60507), TPST2 (O60704)
Zhou 2017, Names used: TPST; TPST1; TPST2; tyrosylprotein sulfotransferase
Byrne 2018, Protein: TPST1 (O60507), TPST2 (O60704)
Byrne 2018, Names used: TPST; TPST1; TPST2; tyrosylprotein sulfotransferase